Pathway: L-arginine biosynthesis
Organism: Anaeromyxobacter sp. (strain Fw109-5)

Class: Amino-acid biosynthesis

Regulator: Arginine repressor, gene argR (Anae109_0631), UniProt A7H7Z8
  Location: Cytoplasm
  Function: Regulates arginine biosynthesis genes.

Sub-pathway: L-arginine from L-ornithine and carbamoyl phosphate
Step 3 of 3: Argininosuccinate lyase, gene argH (Anae109_0352), UniProt A7H771, EC 4.3.2.1
  2-(N(omega)-L-arginino)succinate = fumarate + L-arginine [RHEA:24020]
  Location: Cytoplasm
  Evidence for the pathway: by sequence model

Sub-pathway: N(2)-acetyl-L-ornithine from L-glutamate
Step 2 of 4: Acetylglutamate kinase, gene argB (Anae109_0181), UniProt A7H6Q3, EC 2.7.2.8
  N-acetyl-L-glutamate + ATP = N-acetyl-L-glutamyl 5-phosphate + ADP [RHEA:14629]
  Location: Cytoplasm
  Function: Catalyzes the ATP-dependent phosphorylation of N-acetyl-L-glutamate.
  Evidence for the pathway: by sequence model
